MNXR204030: reaction in the MetaNetX namespace

Reaction: 2-hydroxy-5-carboxymethylmuconate semialdehyde (MNXM1107919) + H(+) (MNXM1) + NADP(+) (MNXM5) + H2O (WATER) = (2Z,4E)-5-hydroxypenta-2,4-diene-1,2,5-tricarboxylic acid (MNXM727083) + NADPH (MNXM738702)
Mass and charge balanced.

The same reaction in each source database:
- VMH 5CMHMSADH: Water + Nicotinamide adenine dinucleotide phosphate + 5-Carboxymethyl-2-hydroxymuconate semialdehyde => Nicotinamide adenine dinucleotide phosphate - reduced + 2 h + 5-Carboxymethyl-2-hydroxymuconate
